4beta-methylsterol monooxygenase
KEGG ortholog K23556
Symbol: sdmA
EC: 1.14.13.246

[Functional classification]
* KEGG Orthology (KO) > Not Included in Pathway or Brite > Unclassified: metabolism > Enzymes with EC numbers
* Enzymes > 1. Oxidoreductases > 1.14  Acting on paired donors, with incorporation or reduction of molecular oxygen > 1.14.13  With NADH or NADPH as one donor, and incorporation of one atom of oxygen into the other donor > 1.14.13.246  4beta-methylsterol monooxygenase

[Cross-references]
* COG: COG4638

[References]
* Lee AK et al. C-4 sterol demethylation enzymes distinguish bacterial and eukaryotic sterol synthesis. Proc Natl Acad Sci U S A 115:5884-5889 (2018) doi:10.1073/pnas.1802930115
